Category: C2 domain containing protein kinases
Organism: Homo sapiens
Source: HGNC, mainclass

Members (10):
1. PKN1, PKN2, PKN3, PRKCA, PRKCB, PRKCD, PRKCE, PRKCG, PRKCH, PRKCQ